Trichlormethiazide Drug Metabolism (SMP0130844, PW132512)

Organism: Homo sapiens
Category: Metabolite Pathway / Metabolic

Description
Trichlormethiazide is a drug that is not metabolized by the human body as determined by current research and biotransformer analysis. Trichlormethiazide passes through the liver and is then excreted from the body mainly through the kidney.

Proteins
Solute carrier organic anion transporter family member 1B1 (SLCO1B1, Q9Y6L6)

Compounds and other labels in the diagram
Liver; Trichlormethiazide

References
PMID 29126136, PMID 10358072, PMID 10601278, PMID 10644574